One subsystem of Lesiczka2024 - Genome-scale Metabolic Model Midichloria mitochondrii (BioModels MODEL2404170001), a genome-scale metabolic model of Candidatus Midichloria mitochondrii: 4 reactions and 5 genes.
The model assigns no subsystems; reactions are grouped by the KEGG pathway of their KEGG reaction, so a group may be only a fragment of its pathway.

reaction | equation | compartment | EC | gene rule | PMID
3-oxoadipyl-CoA thiolase | CoA + 3-Oxoadipyl-CoA => Acetyl-CoA + Succinyl-CoA | cytosol | 2.3.1.16, 2.3.1.174 | Ir9_Mm_01353 | -
Phenylalanine transaminase | 2-Oxoglutarate + L-Phenylalanine <=> L-Glutamate + Phenylpyruvate | cytosol | 2.6.1.1, 2.6.1.5, 2.6.1.57, 2.6.1.9 | Ir9_Mm_00324 or Ir9_Mm_00897 | -
L-Phenylalanine carboxy-lyase | H+ + L-Phenylalanine => CO2 + Phenethylamine | cytosol | 4.1.1.28, 4.1.1.53 | - | -
Phenethylamine oxidase | H2O + O2 + Phenethylamine => Hydrogen peroxide + Ammonium + Phenylacetaldehyde | cytosol | 1.4.3.21, 1.4.3.22, 1.4.3.4, 1.4.3.6 | Ir9_Mm_00084 or Ir9_Mm_00384 | -

Subsystem: Phenylalanine metabolism